MNXR159106: Lecithin-Cholesterol Acyltransferase, Formation of 2-Linoleoylglycerophosphoethanolamine

Reaction: Cholesterol ester (from FULLR2) (MNXM10930) + 2-(9Z,12Z)-octadecadienoyl-sn-glycero-3-phosphoethanolamine (MNXM60782) = phosphatidylethanolamine (MNXM115) + cholesterol (MNXM726122)
Not balanced or not checked.
Compounds:
- Cholesterol ester (from FULLR2) (MNXM10930; biggM:xolest2_hs), C28H45O2*, charge 0, SMILES [*]C(=O)O[C@H]1CC[C@@]2(C)C(=CC[C@H]3[C@@H]4CC[C@H]([C@H](C)CCCC(C)C)[C@@]4(C)CC[C@@H]32)C1
- 2-(9Z,12Z)-octadecadienoyl-sn-glycero-3-phosphoethanolamine (MNXM60782; chebi:76090), C23H44NO7P, charge 0, SMILES CCCCC/C=C\C/C=C\CCCCCCCC(=O)O[C@H](CO)COP(=O)([O-])OCC[NH3+]
- phosphatidylethanolamine (MNXM115; chebi:16038), C7H12NO8P*2, charge 0, SMILES [*]C(=O)OCC(COP(=O)(O)OCCN)OC([*])=O
- cholesterol (MNXM726122; chebi:16113), C27H46O, charge 0, SMILES CC(C)CCC[C@@H](C)[C@H]1CC[C@H]2[C@@H]3CC=C4C[C@@H](O)CC[C@]4(C)[C@H]3CC[C@]12C

The same reaction in each source database:
- BiGG LCAT19e (Lecithin-Cholesterol Acyltransferase, Formation of 2-Linoleoylglycerophosphoethanolamine): Cholesterol ester (from FULLR2) + 2-Linoleoylglycerophosphoethanolamine = Chsterol c + Phosphatidylethanolamine (homo sapiens)
